SLC9A3R1: innate immunity interactions
Curated in InnateDB. Organism: Homo sapiens.

CFTR interacts with SLC9A3R1 (physical association). filter binding, PMID 9671706; affinity chromatography technology, PMID 10852925; affinity chromatography technology, PMID 12403779; affinity chromatography technology, PMID 9613608; x-ray crystallography, PMID 11304524; affinity chromatography technology, PMID 17110338
CFTR physically interacts with SLC9A3R1 (physical interaction). filter binding, PMID 9671706; fluorescence polarization spectroscopy, PMID 18754678; isothermal titration calorimetry, PMID 18754678; surface plasmon resonance, PMID 18754678; pull down, PMID 12471024; pull down, PMID 9677412; pull down, PMID 9671706; pull down, PMID 12403779; unspecified method, PMID 9677412; pull down, PMID 12615054; pull down, PMID 9613608; surface plasmon resonance, PMID 19446522; surface plasmon resonance, PMID 17244609; coimmunoprecipitation, PMID 12621035
CTNNB1 physically interacts with SLC9A3R1 (physical interaction). gst pull down, PMID 17242191; pull down, PMID 12830000
Complex of 3 interactors (physical association). anti bait coimmunoprecipitation, epithelial cell, breast adenocarcinoma cell line, PMID 15090545
Complex of 4 interactors (physical association). anti bait coimmunoprecipitation, epithelial cell, breast adenocarcinoma cell line, PMID 15090545
NF2 interacts with SLC9A3R1 (physical association). pull down, glioblastoma cell line, PMID 15161943
NF2 physically interacts with SLC9A3R1 (physical interaction). gst pull down, PMID 15467753; two hybrid, PMID 9430655; pull down, PMID 9430655
NOS2 interacts with SLC9A3R1 (physical association; NOS2 dna). two hybrid, PMID 17507652; pull down, epithelial cell, bronchial epithelial cell line, PMID 12080081
PDGFRB interacts with SLC9A3R1 (physical association). affinity chromatography technology, PMID 11046132; pull down, glioblastoma cell line, PMID 15161943; x-ray crystallography, PMID 11882663; pull down, PMID 24012959
PTK2 interacts with SLC9A3R1 (physical association). pull down, glioblastoma cell line, PMID 15161943
SLC9A3R1 interacts with ADRB2 (physical association). anti tag coimmunoprecipitation, epithelial cell, embryonic kidney cell line, PMID 10499588; pull down, PMID 9560162; affinity chromatography technology, PMID 11526121; x-ray crystallography, PMID 11882663; pull down, PMID 15452121
SLC9A3R1 interacts with PDGFRA (physical association). affinity chromatography technology, PMID 11046132; x-ray crystallography, PMID 11882663
SLC9A3R1 physically interacts with SYK (physical interaction). two hybrid, PMID 15467753; anti tag coimmunoprecipitation, fibroblast, kidney cell line, PMID 15467753; gst pull down, PMID 15467753